Masoprocol
Ovis aries, Comparative Toxicogenomics Database, MeSH D009637

Masoprocol results in increased activity of protein:
- NOS3 (PMID 17919072)

Masoprocol results in increased expression of mRNA:
- NOS3 (PMID 17919072)

Masoprocol results in increased expression of protein:
- NOS3 (PMID 17919072)

Interactions in context:
- Masoprocol promotes the reaction [[JUN protein binds to FOS protein] which binds to NOS3 promoter] (PMID 17919072)
- Masoprocol promotes the reaction [[JUN protein binds to FOS protein] which results in increased expression of NOS3 mRNA] (PMID 17919072)
